# 12(S)-HPETE hydroxymutase
KEGG reaction R07040

[Equation]
12(S)-HPETE <=> Hepoxilin B3

[Compounds]
- 12(S)-HPETE (C05965, C20H32O4)
- Hepoxilin B3 (C14810, C20H32O4)

[Substrate-product pairs]
- 12(S)-HPETE / Hepoxilin B3 (RC01724)

[Pathways]
- Arachidonic acid metabolism (map00590)
- Metabolic pathways (map01100)

[Enzymes]
- hydroperoxy icosatetraenoate isomerase (EC 5.4.4.7)
- (EC 5.4.4.-)

[Orthologs]
- hydroperoxy icosatetraenoate dehydratase/isomerase (ALOXE3, K18684): human ALOXE3
